# MalR1/MalR2/MalR3 - Bifidobacteriaceae

Organism: Bifidobacteriaceae
Source: RegPrecise 3
Regulator type: Transcription factor
Genomes: Bifidobacterium longum NCC2705 (12 genes); Bifidobacterium adolescentis ATCC 15703 (14 genes); Bifidobacterium longum subsp. infantis ATCC 15697 (9 genes); Bifidobacterium bifidum NCIMB 41171 (2 genes); Bifidobacterium dentium Bd1 (16 genes); Bifidobacterium animalis subsp. lactis AD011 (17 genes); Bifidobacterium breve DSM 20213 (14 genes); Bifidobacterium angulatum DSM 20098 (12 genes); Gardnerella vaginalis 409-05 (5 genes); Bifidobacterium gallicum DSM 20093 (16 genes)
Most common sites: TTGCAATCGTTGTCAA, ATGAGAACGTATGCAA, TTGCAAACGTTTGTAA, TTACAAACGTTTGCAA, ATGCAAACGATGGCAA, ATGCAAACGATGGCAT

Regulated gene orthologs, most conserved first:
- malR1 (Transcriptional regulator of maltose/maltodextrin utilization, LacI family): 9 of 10 genomes (BL0142, BAD_1565, Blon_2443, BDP_2206, BLA_0912, BIFBRE_00013, BIFANG_00269, HMPREF0424_1304, BIFGAL_00114)
- malE (Maltose/maltodextrin ABC transporter, substrate binding protein): 9 of 10 genomes (BL0141, BAD_1566, Blon_2444, BDP_2207, BLA_0913, BIFBRE_00012, BIFANG_00267, HMPREF0424_1305, BIFGAL_00112)
- malQ (4-alpha-glucanotransferase (amylomaltase) (EC 2.4.1.25)): 9 of 10 genomes (BL0527, BAD_1560, Blon_0139, BDP_2201, BLA_0908, BIFBRE_01907, BIFANG_00274, HMPREF0424_1299, BIFGAL_00121)
- malF (Maltose/maltodextrin ABC transporter, permease protein 1): 9 of 10 genomes (BL0143, BAD_1564, Blon_2442, BDP_2205, BLA_0911, BIFBRE_00014, BIFANG_00270, HMPREF0424_1303, BIFGAL_00118)
- malG (Maltose/maltodextrin ABC transporter, permease protein 2): 9 of 10 genomes (BL0144, BAD_1563, Blon_2441, BDP_2204, BLA_0910, BIFBRE_00015, BIFANG_00271, HMPREF0424_1302, BIFGAL_00119)
- pgi (Glucose-6-phosphate isomerase (EC 5.3.1.9)): 8 of 10 genomes (BL0279, BAD_0231, Blon_0417, BDP_0335, BLA_0279, BIFBRE_02204, BIFANG_00196, BIFGAL_00008)
- glgP (Glycogen phosphorylase (EC 2.4.1.1)): 8 of 10 genomes (BL0597, BAD_0030, Blon_0070, BbifN4_010100000050, BDP_0029, BLA_0066, BIFANG_00488, BIFGAL_01952)
- ppgK (Polyphosphate glucokinase (EC 2.7.1.63)): 6 of 10 genomes (BL0047, BAD_0957, BDP_1336, BIFBRE_00575, BIFANG_01000, BIFGAL_01825)
- aglA (Alpha-glucosidase (EC 3.2.1.20)): 5 of 10 genomes (BL0529, BAD_1561, Blon_0137, BLA_0914, BIFBRE_01900)
- aapA (Alpha-amylase EC 3.2.1.1 / Pullulanase (EC 3.2.1.41)): 5 of 10 genomes (BAD_0708, BDP_1029, BIFBRE_01916, BIFANG_01302, BIFGAL_01513)
- malR3 (Transcriptional regulator of maltose/maltodextrin utilization, LacI family): 5 of 10 genomes (BAD_1556, BbifN4_010100006573, BDP_2192, BIFBRE_01915, BIFGAL_00133)
- malQ1 (4-alpha-glucanotransferase (amylomaltase) (EC 2.4.1.25)): 5 of 10 genomes (BAD_0308, BDP_0418, BLA_0353, BIFBRE_00256, BIFANG_00703)
- pgm (Phosphoglucomutase (EC 5.4.2.2)): 4 of 10 genomes (BL1630, BAD_0365, BLA_0403, BIFANG_00762)
- malR2 (Transcriptional regulator of maltose/maltodextrin utilization, LacI family): 4 of 10 genomes (BL0528, Blon_0138, BIFBRE_01901, BIFANG_00273)
- pulA (Pullulanase (EC 3.2.1.41)): 4 of 10 genomes (BAD_1559, BDP_2195, BLA_0903, BIFGAL_00129)
- malE1 (Maltose/maltodextrin ABC transporter, substrate binding protein): 4 of 10 genomes (BDP_2199, BLA_0906, BIFBRE_01910, BIFGAL_00126)
- agl3 (Alpha-glucosidase): 4 of 10 genomes (BDP_2200, BLA_0907, BIFBRE_01909, BIFGAL_00125)
- malF1 (Maltose/maltodextrin ABC transporter, permease protein 1): 3 of 10 genomes (BDP_2197, BLA_0905, BIFGAL_00127)
- malG1 (Maltose/maltodextrin ABC transporter, permease protein 2): 3 of 10 genomes (BDP_2196, BLA_0904, BIFGAL_00128)
- glcP (D-Glucose-proton symporter): 1 of 10 genomes (BL1631)

Biological process: Maltose utilization; Maltodextrin utilization
Effector: Maltose
Regulator family: LacI
